# Kcna1-Kcna4-Kcnab1-Lgi1 complex
Organism: Rattus norvegicus
Source: CORUM 5.0

Subunits:
Kcna1
Kcna4
Kcnab1
Lgi1